Kinetic measurements of one enzymatic reaction
Homo sapiens: Protein-serine/threonine kinases (EC 2.7.11), PCK1 (P35558). Source: The gluconeogenic enzyme PCK1 phosphorylates INSIG1/2 for lipogenesis (PMID 32322062).
  - forward direction

Reaction: GTP + Peptide <-> GDP + Phosphopeptide (SABIO-RK)